EC 3.2.1.28: alpha,alpha-trehalase

Reaction catalysed:
- alpha,alpha-trehalose + H2O = alpha-D-glucose + beta-D-glucose
Other names: trehalase
Comments:
- The enzyme is an anomer-inverting glucosidase that catalyzes the hydrolysis of the alpha-glucosidic O-linkage of alpha,alpha-trehalose, releasing initially equimolar amounts of alpha- and beta-D-glucose.
- It is widely distributed in microorganisms, plants, invertebrates and vertebrates.
Class: Hydrolases (EC 3.-.-.-) > Glycosylases (EC 3.2.-.-) > Glycosidases, i.e. enzymes hydrolyzing O- and S-glycosyl compounds (EC 3.2.1.-)
Rhea reactions: alpha,alpha-trehalose + H2O = alpha-D-glucose + beta-D-glucose (RHEA:32675)
Cofactors recorded on its proteins: Ca(2+) (9), phosphate (2), Mg(2+) (1)
Pathways recorded on its proteins:
- Glycan degradation; trehalose degradation; D-glucose from alpha,alpha-trehalose (45)
- Carbohydrate degradation (9)

Swiss-Prot proteins (118 in 83 organisms):
- Apis mellifera (Honeybee): A8J4S9
- Arabidopsis thaliana (Mouse-ear cress): TRE1 (Q9SU50)
- Aspergillus nidulans (strain FGSC A4 / ATCC 38163 / CBS 112.46 / NRRL 194 / M139) (Emericella nidulans): treA (P78617), treB (O42777)
- Beauveria bassiana (strain ARSEF 2860) (White muscardine disease fungus) (Tritirachium shiotae): NTH1 (J5K1E2)
- Bombyx mori (Silk moth): P32358
- Botrytis cinerea (strain B05.10) (Noble rot fungus) (Botryotinia fuckeliana): TRE1 (A0A384JRP0)
- Candida albicans (Yeast): NTC1 (P52494)
- Candida albicans (strain SC5314 / ATCC MYA-2876) (Yeast): ATC1 (Q5AAU5)
- Candida glabrata (Yeast) (Torulopsis glabrata): ATH1 (M1RNJ8)
- Citrobacter koseri (strain ATCC BAA-895 / CDC 4225-83 / SGSC4696): treA (A8AFT6)
- Dictyostelium discoideum (Social amoeba): treh (Q54QZ5)
- Drosophila melanogaster (Fruit fly): Treh (Q9W2M2)
- Eremothecium gossypii (strain ATCC 10895 / CBS 109.51 / FGSC 9923 / NRRL Y-1056) (Yeast) (Ashbya gossypii): NTH2 (Q757L1)
- Escherichia coli (strain 55989 / EAEC): treA (B7LGV7), treF (B7L603)
- Escherichia coli (strain ATCC 8739 / DSM 1576 / NBRC 3972 / NCIMB 8545 / WDCM 00012 / Crooks): treA (B1IU96), treF (B1J0B4)
- Escherichia coli (strain K12 / DH10B): treA (B1XAN8), treF (B1X7X4)
- Escherichia coli (strain K12 / MC4100 / BW2952): treA (C4ZTN8), treF (C4ZW66)
- Escherichia coli (strain K12): treA (P13482), treF (P62601)
- Escherichia coli (strain SE11): treA (B6I9Q8), treF (B6I385)
- Escherichia coli (strain SMS-3-5 / SECEC): treA (B1LHA4), treF (B1LJ63)
- Escherichia coli (strain UTI89 / UPEC): treA (Q1RCP3), treF (Q1R584)
- Escherichia coli O127:H6 (strain E2348/69 / EPEC): treA (B7UQ86), treF (B7UL72)
- Escherichia coli O139:H28 (strain E24377A / ETEC): treA (A7ZKW9), treF (A7ZT60)
- Escherichia coli O157:H7: treA (Q8XDH7), treF (P62602)
- Escherichia coli O157:H7 (strain EC4115 / EHEC): treF (B5YVG5)
- Escherichia coli O17:K52:H18 (strain UMN026 / ExPEC): treA (B7N408), treF (B7NEG2)
- Escherichia coli O1:K1 / APEC: treA (A1AAC5), treF (A1AH61)
- Escherichia coli O45:K1 (strain S88 / ExPEC): treA (B7MK99), treF (B7MEM1)
- Escherichia coli O6:H1 (strain CFT073 / ATCC 700928 / UPEC): treA (Q8CW46), treF (Q8FCI4)
- Escherichia coli O6:K15:H31 (strain 536 / UPEC): treA (Q0TIH3), treF (Q0TBT4)
- Escherichia coli O7:K1 (strain IAI39 / ExPEC): treA (B7NUW3), treF (B7NNF3)
- Escherichia coli O8 (strain IAI1): treA (B7LXB1), treF (B7M3D0)
- Escherichia coli O81 (strain ED1a): treF (B7N1V9)
- Escherichia coli O9:H4 (strain HS): treA (A7ZZD1), treF (A8A5X9)
- Escherichia fergusonii (strain ATCC 35469 / DSM 13698 / CCUG 18766 / IAM 14443 / JCM 21226 / LMG 7866 / NBRC 102419 / NCTC 12128 / CDC 0568-73): treF (B7LSZ0)
- Homo sapiens (Human): TREH (O43280)
- Klebsiella phage KP34 (Bacteriophage KP34): 44 (D1L2Y9)
- Kluyveromyces lactis (strain ATCC 8585 / CBS 2359 / DSM 70799 / NBRC 1267 / NRRL Y-1140 / WM37) (Yeast) (Candida sphaerica): NTH1 (P49381)
- Mus musculus (Mouse): Treh (Q9JLT2)
- Mycobacterium tuberculosis (strain ATCC 25618 / H37Rv): Rv2402 (P71741)
- Mycolicibacterium smegmatis (strain ATCC 700084 / mc(2)155) (Mycobacterium smegmatis): MSMEG_4535 (A0R0W9)
- Neurospora crassa (strain ATCC 24698 / 74-OR23-1A / CBS 708.71 / DSM 1257 / FGSC 987): treB (O42783)
- Oryctolagus cuniculus (Rabbit): TREH (P19813)
- Oryza sativa subsp. japonica (Rice): Os10g0521000 (Q9FWC1)
- Pimpla hypochondriaca (Parasitoid wasp): tre1 (Q8MMG9)
- Pseudomonas aeruginosa (strain ATCC 15692 / DSM 22644 / CIP 104116 / JCM 14847 / LMG 12228 / 1C / PRS 101 / PAO1): treA (Q9I165)
- Pyricularia oryzae (strain 70-15 / ATCC MYA-4617 / FGSC 8958) (Rice blast fungus) (Magnaporthe oryzae): NTH1 (O42622)
- Ralstonia nicotianae (strain ATCC BAA-1114 / GMI1000) (Ralstonia solanacearum): treA (Q8XT38)
- Saccharomyces cerevisiae (strain ATCC 204508 / S288c) (Baker's yeast): ATH1 (P48016), NTH1 (P32356), NTH2 (P35172)
- Saccharomyces cerevisiae (strain CEN.PK113-7D) (Baker's yeast): CENPK1137D_1727 (N1P212)
- Salmonella agona (strain SL483): treA (B5F4F0), treF (B5F9H0)
- Salmonella arizonae (strain ATCC BAA-731 / CDC346-86 / RSK2980): treF (A9MLK7)
- Salmonella choleraesuis (strain SC-B67): treA (Q57NL6), treF (Q57IL9)
- Salmonella dublin (strain CT_02021853): treA (B5FTN7), treF (B5FKM4)
- Salmonella enteritidis PT4 (strain P125109): treA (B5R2X4), treF (B5R404)
- Salmonella gallinarum (strain 287/91 / NCTC 13346): treA (B5R904), treF (B5RGS3)
- Salmonella heidelberg (strain SL476): treF (B4T8D8)
- Salmonella newport (strain SL254): treA (B4SUI9), treF (B4SWF1)
- Salmonella paratyphi A (strain AKU_12601): treA (B5BI56)
- Salmonella paratyphi A (strain ATCC 9150 / SARB42): treA (Q5PI73)
- Salmonella paratyphi B (strain ATCC BAA-1250 / SPB7): treA (A9MVX4)
- Salmonella paratyphi C (strain RKS4594): treA (C0Q337), treF (C0Q162)
- Salmonella schwarzengrund (strain CVM19633): treA (B4TXW7), treF (B4TZ02)
- Salmonella typhi: treA (P59765), treF (Q8Z277)
- Salmonella typhimurium (strain LT2 / SGSC1412 / ATCC 700720): treA (Q8ZP20), treF (Q8ZLC8)
- Schizosaccharomyces pombe (strain 972 / ATCC 24843) (Fission yeast): ntp1 (O42893)
- Shigella boydii serotype 18 (strain CDC 3083-94 / BS512): treF (B2U4I7)
- Shigella boydii serotype 4 (strain Sb227): treF (Q31VA6)
- Shigella dysenteriae serotype 1 (strain Sd197): treA (Q32H09)
- Shigella flexneri: treA (Q83RP6), treF (Q83PS8)
- Shigella flexneri serotype 5b (strain 8401): treA (Q0T5J8), treF (Q0SZB4)
- Shigella sonnei (strain Ss046): treF (Q3YWJ3)
- Sulfolobus acidocaldarius (strain ATCC 33909 / DSM 639 / JCM 8929 / NBRC 15157 / NCIMB 11770): treH1 (Q4J7W0), treH2 (Q4J9D4)
- Tenebrio molitor (Yellow mealworm beetle): P32359
- Thermoplasma acidophilum (strain ATCC 25905 / DSM 1728 / JCM 9062 / NBRC 15155 / AMRC-C165): Ta0286 (Q9HLE2)
- Thermoplasma volcanium (strain ATCC 51530 / DSM 4299 / JCM 9571 / NBRC 15438 / GSS1): TV1338 (Q978S7)
- Trichophyton mentagrophytes (strain ATCC MYA-4681 / CBS 112371) (Arthroderma benhamiae): ARB_03719 (D4B5H9)
- Verticillium dahliae (strain VdLs.17 / ATCC MYA-4575 / FGSC 10137) (Verticillium wilt): PT1 (G2X015)
- Xanthomonas campestris pv. campestris (strain 8004): treA (Q4UZ12)
- Xanthomonas campestris pv. campestris (strain ATCC 33913 / DSM 3586 / NCPPB 528 / LMG 568 / P 25): treA (Q8P519)
- Xanthomonas campestris pv. campestris (strain B100): treA (B0RNH1)
- Xanthomonas citri pv. citri (strain 306): treA (Q8PPT1)
- Xanthomonas oryzae pv. oryzae (strain MAFF 311018): treA (Q2NYS3)
